# COP9 signalosome complex
Organism: Caenorhabditis elegans
Complex Portal accession: CPX-3386
Also called: COP9/signalosome; CSN complex

Essential regulator of the ubiquitin (Ubl) conjugation pathway by mediating the deneddylation of the cullin subunits of SCF-type E3 ligase complexes. This leads to decreased Ubl ligase activity of SCF-type complexes. Mediates the deneddylation of the cullin cul-3 (Q17391), which leads to the targeting of mei-3/katanin (P34808) for degradation at the meiosis to mitosis transition. Plays an essential role in embryogenesis and oogenesis and is required to regulate microtubule stability in the early embryo. The complex localises to the cytoplasm during mitosis, and to the nucleus during interphase of early embryos.

Gene Ontology: COP9 signalosome (GO:0008180); cell cycle switching (GO:0060184); regulation of oogenesis (GO:1905879); nucleus (GO:0005634); cytoplasm (GO:0005737)

Components:
1. zinc(2+) (CHEBI:29105)
2. csn-2 (COP9 signalosome complex subunit 2, UniProt O01422)
3. csn-5 (COP9 signalosome complex subunit 5, UniProt P91001)
4. cif-1 (COP9/Signalosome and eIF3 complex-shared subunit 1, UniProt Q94261)
5. csn-6 (COP9 signalosome complex subunit 6, UniProt Q95PZ0)
6. csn-1 (COP9 signalosome complex subunit 1, UniProt Q9GS00)
7. csn-4 (COP9 signalosome complex subunit 4, UniProt Q9N359)
8. csn-3 (COP9 signalosome complex subunit 3, UniProt Q9N425)

Evidence: physical interaction evidence used in manual assertion (ECO:0000353)
References: PMID 12781129